Oxidative phosphorylation in Prototheca wickerhamii

Class: Energy metabolism

Member: Cytochrome c oxidase subunit 1, gene COX1, UniProt Q05143, EC 7.1.1.9
  4 Fe(II)-[cytochrome c] + O2 + 8 H(+)(in) => 4 Fe(III)-[cytochrome c] + 2 H2O + 4 H(+)(out) [RHEA:11436]
  Cofactors: heme, Cu cation
  Location: Mitochondrion inner membrane; Multi-pass membrane protein
  Evidence for the pathway: by similarity
